Organism: Homo sapiens
Modification: dephosphorylation

Substrates and sites (the sources may list a subunit or partner of the modifying enzyme):
- MAP3K5: Thr838 [SIGNOR; PMID 17456047]

Enzyme: PPM1L
Protein name: Protein phosphatase 1L